Reaction catalysed:
- (6R)-L-erythro-5,6,7,8-tetrahydrobiopterin + L-tyrosine + O2 = (4aS,6R)-4a-hydroxy-L-erythro-5,6,7,8-tetrahydrobiopterin + L-dopa
Rhea reactions: (6R)-L-erythro-5,6,7,8-tetrahydrobiopterin + L-tyrosine + O2 = (4aS,6R)-4a-hydroxy-L-erythro-5,6,7,8-tetrahydrobiopterin + L-dopa (RHEA:18201)
Cofactors recorded on its proteins: Fe(2+) (12)
Pathways recorded on its proteins:
- Catecholamine biosynthesis; dopamine biosynthesis; dopamine from L-tyrosine (12)

Swiss-Prot proteins (12 in 12 organisms):
- Anguilla anguilla (European freshwater eel) (Muraena anguilla): th (O42091)
- Bos taurus (Bovine): TH (P17289)
- Caenorhabditis briggsae: cat-2 (A8X3V8)
- Caenorhabditis elegans: cat-2 (P90986)
- Canis lupus familiaris (Dog) (Canis familiaris): TH (Q76IQ3)
- Drosophila melanogaster (Fruit fly): ple (P18459)
- Homo sapiens (Human): TH (P07101)
- Mus musculus (Mouse): Th (P24529)
- Oncorhynchus mykiss (Rainbow trout) (Salmo gairdneri): th (A0A060X6Z0)
- Phasianidae sp. (Quail): TH (P11982)
- Rattus norvegicus (Rat): Th (P04177)
- Schistosoma mansoni (Blood fluke): TH (O17446)

This is EC 1.14.16.2, tyrosine 3-monooxygenase.
Other names: L-tyrosine hydroxylase; tyrosine 3-hydroxylase; tyrosine hydroxylase
Class: Oxidoreductases (EC 1.-.-.-) > Acting on paired donors, with incorporation or reduction of molecular oxygen. The oxygen incorporated need not be derived from O2 (EC 1.14.-.-) > With reduced pteridine as one donor, and incorporation of one atom of oxygen (EC 1.14.16.-)
Comments:
- Activated by phosphorylation, catalyzed by EC 2.7.11.27.
- The 4a-hydroxytetrahydrobiopterin formed can dehydrate to 6,7-dihydrobiopterin, both spontaneously and by the action of EC 4.2.1.96.
- The 6,7-dihydrobiopterin can be enzymically reduced back to tetrahydrobiopterin, by EC 1.5.1.34, or slowly rearranges into the more stable compound 7,8-dihydrobiopterin.
